Organism: Synechococcus sp. (strain CC9902)

Sub-pathway: L-isoleucine from 2-oxobutanoate
Step 2 of 4: Ketol-acid reductoisomerase (NADP(+)), gene ilvC (Syncc9902_1550), UniProt Q3AVC2, EC 1.1.1.86
  (2R)-2,3-dihydroxy-3-methylbutanoate + NADP(+) = (2S)-2-acetolactate + NADPH + H(+) [RHEA:22068]
  (2R,3R)-2,3-dihydroxy-3-methylpentanoate + NADP(+) = (S)-2-ethyl-2-hydroxy-3-oxobutanoate + NADPH + H(+) [RHEA:13493]
  Cofactors: Mg(2+)
  Function: Involved in the biosynthesis of branched-chain amino acids (BCAA). Catalyzes an alkyl-migration followed by a ketol-acid reduction of (S)-2-acetolactate (S2AL) to yield (R)-2,3-dihydroxy-isovalerate. In the isomerase reaction, S2AL is rearranged via a Mg-dependent methyl migration to produce 3-hydroxy-3-methyl-2-ketobutyrate (HMKB). In the reductase reaction, this 2-ketoacid undergoes a metal-dependent reduction by NADPH to yield (R)-2,3-dihydroxy-isovalerate.
  Evidence for the pathway: by sequence model
Step 3 of 4: Dihydroxy-acid dehydratase, gene ilvD (Syncc9902_1222), UniProt Q3AXL0, EC 4.2.1.9
  (2R)-2,3-dihydroxy-3-methylbutanoate => 3-methyl-2-oxobutanoate + H2O [RHEA:24809]
  (2R,3R)-2,3-dihydroxy-3-methylpentanoate => (S)-3-methyl-2-oxopentanoate + H2O [RHEA:27694]
  Cofactors: [2Fe-2S] cluster, Mg(2+)
  Function: Functions in the biosynthesis of branched-chain amino acids. Catalyzes the dehydration of (2R,3R)-2,3-dihydroxy-3-methylpentanoate (2,3-dihydroxy-3-methylvalerate) into 2-oxo-3-methylpentanoate (2-oxo-3-methylvalerate) and of (2R)-2,3-dihydroxy-3-methylbutanoate (2,3-dihydroxyisovalerate) into 2-oxo-3-methylbutanoate (2-oxoisovalerate), the penultimate precursor to L-isoleucine and L-valine, respectively.
  Evidence for the pathway: by sequence model

Pathway: L-isoleucine biosynthesis (amino-acid biosynthesis) in Synechococcus sp. (strain CC9902).
